Regulatory network analysis of the top genes with SNPs with p<0.001 using MetaCore’s shortest pathway algorithm (GeneGo Inc.); the nodes that are circled are the genes of interest
A Two-Stage Evaluation of Genetic Variation in Immune and Inflammation Genes with Risk of Non-Hodgkin Lymphoma Identifies New Susceptibility Locus in 6p21.3 Region. James R. Cerhan, et al. Cancer Epidemiol Biomarkers Prev. ;21(10):1799-1806. PMC3467356, F1

Automatic matches of the figure's words to Homo sapiens gene names (unchecked): SP1, EGR1, IRF8, PTPRO, VDR
